Caption: According to the conventional model, hyperacute rejection of pig organs in humans is triggered by binding of preformed human “natural” antibody, which is predominantly directed against Galα1-3Gal sugars that decorate many molecules on the surface of pig cells. Panel A: Complement is activated by bound antibody, triggering retraction and lysis of endothelial cells. Loss of endothelial barrier function contributes to leakage of blood into the interstitium. Blood clotting within vessels is activated by injured endothelium and exposed basement membrane, leading to downstream tissue ischemia and necrosis. Panel B: When the galactosyl transferase gene is disabled by gene knockout, pig cells lack the Galα1-3Gal target antigen. If present in sufficient quantity, antibody against other pig antigens that is either preformed or induced after transplant can trigger complement-mediated injury and associated coagulation pathway activation. Panel C: Human proteins that regulate (abort) complement activation (complement pathway regulatory proteins, CPRPs) disable human complement more efficiently than do their pig analogues. Organs from pigs genetically engineered to express human CPRPs are protected from hyperacute rejection, although this protection can be overcome by high-titer antibody, or if endothelial injury occurs due to other mechanisms (ischemia-perfusion injury or coagulation pathway activation, for example). GalT-KO, human CPRP, and perhaps additional gene modifications may be necessary to yield clinically useful, reliable protection of pig organs in man.
Paper: Current Status of Xenotransplantation and Prospects for Clinical Application. Richard N. Pierson, et al. Xenotransplantation. ;16(5):263-280. PMC2866107, F1
Pathway figure: Current Status of Xenotransplantation and Prospects for Clinical Application
